ZNF587 (zinc finger protein 587)
Signalling relations curated in SPIKE. Organism: Homo sapiens.

Interacts with: SMAD9 (IP) [PMID 15231748, 16189514]